Organism: Homo sapiens

Regulation collected from pathway and interaction resources:
FOXP3 (Forkhead box protein P3) regulates transcription of [this gene product] [HTRIdb; PMID 20554955]
MYC (Myc proto-oncogene protein) induces transcription of [this gene product] [DoRothEA-A, HTRI, HTRIdb, RegNetwork, TRED, DoRothEA confidence A; PMID 12747840]
Binding partners, no direction known: SGTA [HuRI, IntAct; PMID 25416956, 32296183]

Intercellular roles and location: ecm, extracellular, ligand, secreted

Target: LAIR2
Identifier: Q6ISS4
Protein name: Leukocyte-associated immunoglobulin-like receptor 2